NSUN2: pathway-derived functional interactions
Reactome functional interaction network. Organism: Homo sapiens.

NSUN2 is acted on by [activation] AURKB.
NSUN2 is acted on by [expression control] ELK4.
NSUN2 is functionally linked, without direction, to [same complex] NCL, NPM1.